N(6)-(3-iodobenzyl)-5'-N-methylcarboxamidoadenosine
Rattus norvegicus, Comparative Toxicogenomics Database, MeSH C084956

Interactions in context:
- 2,3-diethyl-4,5-dipropyl-6-phenylpyridine-3-thiocarboxylate-5-carboxylate inhibits the reaction [N(6)-(3-iodobenzyl)-5'-N-methylcarboxamidoadenosine inhibits the reaction [Phenylephrine results in increased expression of ADORA3 mRNA]] (PMID 19966059)
- 2,3-diethyl-4,5-dipropyl-6-phenylpyridine-3-thiocarboxylate-5-carboxylate inhibits the reaction [N(6)-(3-iodobenzyl)-5'-N-methylcarboxamidoadenosine inhibits the reaction [Phenylephrine results in increased expression of ADORA3 protein]] (PMID 19966059)
- N(6)-(3-iodobenzyl)-5'-N-methylcarboxamidoadenosine binds to and results in increased activity of ADORA3 protein (PMID 15452191, 19966059)
- N(6)-(3-iodobenzyl)-5'-N-methylcarboxamidoadenosine inhibits the reaction [Phenylephrine results in increased expression of ADORA3 mRNA] (PMID 19966059)
- N(6)-(3-iodobenzyl)-5'-N-methylcarboxamidoadenosine inhibits the reaction [Phenylephrine results in increased expression of ADORA3 protein] (PMID 19966059)
- N(6)-(3-iodobenzyl)-5'-N-methylcarboxamidoadenosine inhibits the reaction [Phenylephrine results in increased expression of FOS mRNA] (PMID 15452191)
- 2,3-diethyl-4,5-dipropyl-6-phenylpyridine-3-thiocarboxylate-5-carboxylate inhibits the reaction [N(6)-(3-iodobenzyl)-5'-N-methylcarboxamidoadenosine inhibits the reaction [Phenylephrine results in increased expression of NPPA mRNA]] (PMID 15452191)
- N(6)-(3-iodobenzyl)-5'-N-methylcarboxamidoadenosine inhibits the reaction [Phenylephrine results in increased expression of NPPA mRNA] (PMID 15452191, 19966059)
- N(6)-(3-iodobenzyl)-5'-N-methylcarboxamidoadenosine inhibits the reaction [Phenylephrine results in increased expression of RGS2 mRNA] (PMID 15452191)
- N(6)-(3-iodobenzyl)-5'-N-methylcarboxamidoadenosine inhibits the reaction [Phenylephrine results in increased expression of SLC9A1 protein] (PMID 15452191)
